MNXR109663: R05536

Reaction: benzene + 2 chloride = 5,6-Dichloro-1,3-cyclohexadiene
Not balanced or not checked.

The same reaction in each source database:
- KEGG R05536: 5,6-Dichloro-1,3-cyclohexadiene <=> Benzene + 2 Cl-
- ModelSEED rxn03825 (R05536): 5,6-Dichloro-1,3-cyclohexadiene = 2 Cl- + Benzene
